Organism: Homo sapiens
Source: PhosphoSitePlus kinase-substrate dataset
Notation: residue and position, then seven residues on each side, with modifiable residues in lower case

Substrates (2):
- SLC12A6 (solute carrier family 12 member 6): T991 SAYTYERtLMMEQRS in SLC12 (in vivo); T1048 YQEKVHMtWTKDKYM in SLC12 (in vivo); S96 IEDLSQNsITGEHSQ (in vivo)
- WNK1 (WNK lysine deficient protein kinase 1): S382 kRAsFAKsVIGTPEF in Pkinase (in vitro)

Kinase: WNK3 (WNK lysine deficient protein kinase 3)
